# scyllo-inositol 2-dehydrogenase (NAD+)
KEGG ortholog K16043
Symbol: iolX
EC: 1.1.1.370

## Reactions catalysed
* scyllo-Inositol + NAD+ <=> 2,4,6/3,5-Pentahydroxycyclohexanone + NADH + H+ (R09953)

## Pathways
* Inositol phosphate metabolism (map00562)
* Metabolic pathways (map01100)
* Microbial metabolism in diverse environments (map01120)

## Functional classification
* Enzymes > 1. Oxidoreductases > 1.1  Acting on the CH-OH group of donors > 1.1.1  With NAD+ or NADP+ as acceptor > 1.1.1.370  scyllo-inositol 2-dehydrogenase (NAD+)

## Genes in model organisms
* Bacillus subtilis subsp. subtilis 168: yisS

## Cross-references
* COG: COG0673

## References
* Morinaga T et al. Identification of two scyllo-inositol dehydrogenases in Bacillus subtilis. Microbiology 156:1538-46 (2010) doi:10.1099/mic.0.037499-0
